Reaction: Phosphate + Maltopentaose <-> alpha-D-Glucose 1-phosphate + Maltotetraose (SABIO-RK)

Corynebacterium callunae: phosphorylase (EC 2.4.1.1), Q8KQ56. Source: Catalytic mechanism of alpha-retaining glucosyl transfer by Corynebacterium callunae starch phosphorylase: the role of histidine-334 examined through kinetic characteritation of site-directed mutants (PMID 15535798).
  Phosphate + Maltopentaose => alpha-D-Glucose 1-phosphate + Maltotetraose; rate law Michaelis-Menten; recombinant; pH 6, 30 °C; Km(Maltopentaose) 0.0038 ± 0.0005 M
  Phosphate + Maltopentaose => alpha-D-Glucose 1-phosphate + Maltotetraose
  Maltopentaose + Phosphate => alpha-D-Glucose 1-phosphate + Maltotetraose
  Maltopentaose + Phosphate => Maltotetraose + alpha-D-Glucose 1-phosphate
Escherichia coli: phosphorylase (EC 2.4.1.1). Source: Purification and characterisation of an alpha-glucan phosphorylase from the thermophilic bacterium Thermus thermophilus (PMID 8706700).
  Maltotetraose + alpha-D-Glucose 1-phosphate => Phosphate + Maltopentaose; pH 6.9, 30 °C; Vmax 0.0004983 ± 2e-05 katal g^-1, Km(alpha-D-Glucose 1-phosphate) 0.001 ± 0.0002 M, Km(Maltotetraose) 0.0036 ± 0.0006 M
Escherichia coli: phosphorylase (EC 2.4.1.1), malP (P00490). Source: Dissecting Differential Binding in the Forward and Reverse Reaction of Escherichia coli Maltodextrin Phosphorylase Using 2-Deoxyglucosyl Substrates (PMID 7905479).
  alpha-D-Glucose 1-phosphate + Maltotetraose => Maltopentaose + Phosphate; 30 °C; Km(alpha-D-Glucose 1-phosphate) 0.001 ± 5e-05 M, kcat/Km(alpha-D-Glucose 1-phosphate) 3.8e+04 ± 1900 M^-1 s^-1, kcat 38 ± 1.9 s^-1
  alpha-D-Glucose 1-phosphate + Maltotetraose => Phosphate + Maltopentaose
  Maltotetraose + alpha-D-Glucose 1-phosphate => Phosphate + Maltopentaose
  alpha-D-Glucose 1-phosphate + Maltotetraose => Maltopentaose + Phosphate; 30 °C; Km(Maltotetraose) 0.003 ± 0.00015 M, kcat 38 ± 1.9 s^-1, kcat/Km(Maltotetraose) 1.27e+04 ± 635 M^-1 s^-1
  Maltotetraose + alpha-D-Glucose 1-phosphate => Maltopentaose + Phosphate
Thermus thermophilus: phosphorylase (EC 2.4.1.1). Source: Purification and characterisation of an alpha-glucan phosphorylase from the thermophilic bacterium Thermus thermophilus (PMID 8706700).
  Maltotetraose + alpha-D-Glucose 1-phosphate => Phosphate + Maltopentaose; 70 °C; Km(alpha-D-Glucose 1-phosphate) 0.0012 ± 0.0002 M, Km(Maltotetraose) 0.0127 ± 0.0017 M, Vmax 0.0008884 ± 6.333e-05 katal g^-1